MTUS2 (microtubule associated tumor suppressor candidate 2)
Signalling relations curated in SPIKE. Organism: Homo sapiens.

- Upstream: CREB1 activates (+) MTUS2 by transcription regulation. CREB1 TF target genes [Sherman 2010, PMID 20864035]
- Interacts with: ZFP64 (IP) [PMID 16189514]; ZNF655 (IP) [PMID 16189514]; PLK4 (IP) [PMID 16189514]; RIBC2 (IP) [PMID 16189514]; PSMA1 (Y2H) [PMID 19060904]